Organism: Homo sapiens
Source: TCDB, family

Members (4):
- STEAP1, STEAP2, STEAP3, STEAP4

Category: Transmembrane Epithelial Antigen Protein-3 Ferric Reductase (STEAP)